Type: synthetic organic, approved drug

Targets:
1.  (pIC50 8.6; plasmodium falciparum k1; [3H]-hypoxanthine incorporation; PMID 22363211)
2.  (pIC50 8.3; plasmodium falciparum d6; [3H]-hypoxanthine incorporation; PMID 22363211)
3.  (pIC50 8.4; plasmodium falciparum tm90c2a; [3H]-hypoxanthine incorporation; PMID 22363211)
4.  (pIC50 8.5; plasmodium falciparum w2; [3H]-hypoxanthine incorporation; PMID 22363211)
5.  (pIC50 8.5; plasmodium falciparum nf54; [3H]-hypoxanthine incorporation; PMID 22363211)
6.  (pIC50 8.7; plasmodium falciparum 7g8; [3H]-hypoxanthine incorporation; PMID 22363211)
7.  (pIC50 8.5; plasmodium falciparum v1/s; [3H]-hypoxanthine incorporation; PMID 22363211)

Ligand: artesunate